MNXR188417: D-myo-Inositol 1,3,4,5-tetrakisphosphate 3-phosphohydrolase

Reaction: 1D-myo-inositol 1,4,5-trisphosphate + phosphate = 1D-myo-inositol 1,3,4,5-tetrakisphosphate + H2O
Mass and charge balanced.
Compounds:
- 1D-myo-inositol 1,4,5-trisphosphate (MNXM1103971; chebi:203600), C6H9O15P3, charge -6, SMILES O=P([O-])([O-])O[C@@H]1[C@H](O)[C@H](O)[C@@H](OP(=O)([O-])[O-])[C@H](OP(=O)([O-])[O-])[C@H]1O
- phosphate (MNXM9; chebi:43474), HO4P, charge -2, SMILES [H]OP(=O)([O-])[O-]
- 1D-myo-inositol 1,3,4,5-tetrakisphosphate (MNXM1363876; chebi:57895), C6H8O18P4, charge -8, SMILES O=P([O-])([O-])O[C@H]1[C@H](O)[C@@H](OP(=O)([O-])[O-])[C@H](OP(=O)([O-])[O-])[C@@H](OP(=O)([O-])[O-])[C@H]1O
- H2O (WATER; mnx:WATER), H2O, charge 0, SMILES [H]O[H]
EC numbers: 3.1.3.62 (multiple inositol-polyphosphate phosphatase)

The same reaction in each source database:
- BiGG MITKP (D-myo-Inositol 1,3,4,5-tetrakisphosphate 3-phosphohydrolase): Phosphate + 1D myo Inositol 1 4 5 trisphosphate C6H9O15P3 = H2O H2O + 1D myo Inositol 1 3 4 5 tetrakisphosphate C6H8O18P4
- KEGG R03434 (D-myo-inositol 1,3,4,5-tetrakisphosphate 3-phosphohydrolase): 1D-myo-Inositol 1,3,4,5-tetrakisphosphate + H2O <=> D-myo-Inositol 1,4,5-trisphosphate + Orthophosphate
- MetaCyc 3.1.3.62-RXN: D-myo-inositol (1,3,4,5)-tetrakisphosphate + H2O => D-myo-inositol (1,4,5)-trisphosphate + phosphate
- Rhea 77155: 1D-myo-inositol 1,3,4,5-tetrakisphosphate + H2O = 1D-myo-inositol 1,4,5-trisphosphate + phosphate
- SABIO-RK 12172: H2O + 1D-myo-Inositol 1,3,4,5-tetrakisphosphate = Phosphate + 1D-myo-Inositol 1,4,5-triphosphate
- ModelSEED rxn02461 (D-myo-Inositol 1,3,4,5-tetrakisphosphate 3-phosphohydrolase; Inositol-1,3,4,5-tetrakisphosphate 3-phosphatase; R03434; multiple inositol-polyphosphate phosphatase): H2O + Inositol 1,3,4,5-tetrakisphosphate = Phosphate + Ins(1,4,5)P3
- ModelSEED rxn17854 (Inositol-1,3,4,5-tetrakisphosphate 3-phosphatase; 3.1.3.62-RXN.r; D-myo-Inositol 1,3,4,5-tetrakisphosphate 3-phosphohydrolase; multiple inositol-polyphosphate phosphatase): H2O + Inositol 1,3,4,5-tetrakisphosphate = Phosphate + Ins(1,4,5)P3
- VMH HMR_6564: Water + 1D-myo-inositol 1,3,4,5-tetrakisphosphate(8-) => hydrogenphosphate + 1D-myo-inositol 1,4,5-trisphosphate(6-)
